Germacrene D biosynthesis: steps and enzymes across species

Class: Sesquiterpene biosynthesis. Curated in 1 organisms.

Sub-pathway: germacrene D from farnesyl diphosphate
Step 1 of 1:
- Germacradienol/geosmin synthase (EC 4.2.3.22, 4.2.3.75, 4.1.99.16), 1 protein: (2E,6E)-farnesyl diphosphate + H2O = (1E,4S,5E,7R)-germacra-1(10),5-dien-11-ol + diphosphate; (1E,4S,5E,7R)-germacra-1(10),5-dien-11-ol + H2O = (-)-geosmin + acetone; (2E,6E)-farnesyl diphosphate = (-)-germacrene D + diphosphate
